Target: TRPM5
Organism: Homo sapiens
Identifier: Q9NZQ8
Protein name: Transient receptor potential cation channel subfamily M member 5

Regulation collected from pathway and interaction resources:
GLI3 (Transcription activator GLI3) represses transcription of TRPM5 [Pavlidis2021; PMID 29415007]

Intercellular roles and location: ion channel, peripheral, plasma membrane, receptor, transmembrane, transporter